N-(1-deoxy-beta-D-fructopyranos-1-yl)-L-alanine + O2 = (2S)-2-[(E)-{[(2R,3S,4R,5R)-2,3,4,5-tetrahydroxyoxan-2-yl]methylidene}amino]propanoate + H2O2 + H(+)
Rhea reaction RHEA:77823

Left side:
- N-(1-deoxy-beta-D-fructopyranos-1-yl)-L-alanine [N-(1-deoxy-β-D-fructopyranos-1-yl)-L-alanine betaine]: CHEBI:228141; formula C9H17NO7, charge 0; SMILES C[C@H]([NH2+]C[C@@]1(O)OC[C@@H](O)[C@@H](O)[C@@H]1O)C(=O)[O-]
- O2 [dioxygen]: CHEBI:15379; formula O2, charge 0; SMILES O=O
Right side:
- (2S)-2-[(E)-{[(2R,3S,4R,5R)-2,3,4,5-tetrahydroxyoxan-2-yl]methylidene}amino]propanoate: CHEBI:228148; formula C9H14NO7, charge -1; SMILES C[C@H](/N=C/[C@@]1(O)OC[C@@H](O)[C@@H](O)[C@@H]1O)C(=O)[O-]
- H2O2 [hydrogen peroxide]: CHEBI:16240; formula H2O2, charge 0; SMILES OO
- H(+) [hydron]: CHEBI:15378; formula H, charge 1; SMILES [H+]
Reaction SMILES (left to right): C[C@H]([NH2+]C[C@@]1(O)OC[C@@H](O)[C@@H](O)[C@@H]1O)C(=O)[O-].O=O>>C[C@H](/N=C/[C@@]1(O)OC[C@@H](O)[C@@H](O)[C@@H]1O)C(=O)[O-].[H]OO[H].[H+]
Status: approved, chemically balanced.
Comment: RHEA:77823 part of RHEA:77819 Published in: Horiuchi, T., Kurokawa, T. and Saito, N. Purification and properties of fructosyl-amino acid oxidase from Corynebacterium sp. 2-4-1. Agr Biol Chem Tokyo 53 (1989) 103–110. DOI: 10.1080/00021369.1989.10869245
Specific form of: an N-(1-deoxy-beta-D-fructopyranos-1-yl)amine + O2 = an (E)-{[(2R,3S,4R,5R)-2,3,4,5-tetrahydroxyoxan-2-yl]methylidene}amine + H2O2 + H(+) (RHEA:77791)

Literature: PMID:14568004
